Tyrosine metabolism; rn01100 Metabolic pathways; rn01120 Microbial metabolism in diverse environments /// in Acinetobacter baumannii ATCC 19606 = CIP 70.34 = JCM 6841
Subsystem of Curated model of A. baumannii ATCC 19606 (BioModels MODEL2406250008), a genome-scale metabolic model of Acinetobacter baumannii ATCC 19606 = CIP 70.34 = JCM 6841. It holds 1 reaction and 1 gene.

1. L-2,4-diaminobutyrate decarboxylase (R02518), EC 4.1.1.-
   Homogentisate + Oxygen + NADPH => Gentisate aldehyde + CO2 + NADP+ + H2O + H+  (cytoplasm)
   Genes: PROKKA_02118